Pathway figure: Recent examples of microswimmers with sensing capabilities
Paper: Recent Advances in Microswimmers for Biomedical Applications. Ada-Ioana Bunea, et al. Micromachines (Basel). 2020 Dec;11(12):1048. PMC7760273, F7

Caption: Recent examples of microswimmers with sensing capabilities. (A) Signal transduction pathway engineered into biohybrid microswimmers based on Bacillus subtilis. The presence of certain stimuli in the microswimmer environment ultimately leads to a measurable output, either fluorescence or chemiluminiscence. Figure reproduced from [], © 2019 by the authors (Creative Commons Attribution license). (B) Microswimmers developed for the diagnosis and treatment of multi drug resistant Klebsiella pneumoniae. The microswimmers combine propulsion by magnetic actuation, bacterial detection using fluorescent markers, photoacoustic imaging, and photothermal therapy enabled by near-infrared (NIR) illumination. Figure reproduced from [], © 2020 American Chemical Society.
